Curated chemical-gene interactions, Comparative Toxicogenomics Database
Organism: Rattus norvegicus

The compound results in decreased expression of mRNA:
- Il6 (PMID 14737019)
- Pla2g4a (PMID 15683734)

Compound: 1,2,3,4-tetrahydroisoquinoline (MeSH C014843)
